A KEGG ortholog group

Functional classification:
* KEGG Orthology (KO) > Not Included in Pathway or Brite > Unclassified: metabolism > Enzymes with EC numbers
* Enzymes > 1. Oxidoreductases > 1.1  Acting on the CH-OH group of donors > 1.1.99  With unknown physiological acceptors > 1.1.99.24  this ortholog

The ortholog described above: hydroxyacid-oxoacid transhydrogenase
KEGG ortholog K11173
Symbol: ADHFE1
EC: 1.1.99.24

Genes in model organisms:
* Homo sapiens (human): ADHFE1
* Mus musculus (house mouse): Adhfe1
* Drosophila melanogaster (fruit fly): T3dh
* Caenorhabditis elegans (nematode): hphd-1
* Rattus norvegicus (rat): Adhfe1
* Danio rerio (zebrafish): adhfe1

Cross-references:
* GO: 0047988

References:
* Kaufman EE et al. Isolation and characterization of a hydroxyacid-oxoacid transhydrogenase from rat kidney mitochondria. J Biol Chem 263:16872-9 (1988) PMID:3182820
